Caption: Pathway of n-3 and n-6 polyunsaturated fatty acids (PUFAs) synthesis. The n-3 PUFAs, such as Alpha-linolenic acid is metabolized by delta-6-desaturase and elongase to Eicosatetraenoic acid, which further peroxidized by Delta-5-Desaturase to Eicosapentaenoic acid (Shown in red row). The same sets of enzymes metabolize n-6 PUFAs, linoleic acid, to Arachidonic acid (n-6 metabolism shown in blue). The COX-2 is responsible for conversion of arachidonic acid to precancerous prostaglandins, whereas COX-2 is also involved in peroxidation of Dihomo-gamma-linoleic acid to an anti-cancer compound, 8-HOA (For interpretation of the references to color in this figure legend, the reader is referred to the web version of this article.).
Paper: Delta-5-desaturase: A novel therapeutic target for cancer management. Lizhi Pang, et al. Transl Oncol. 2021 Nov;14(11):101207. PMC8390547, F1
Pathway figure: Delta-5-desaturase: A novel therapeutic target for cancer management
